Sco-GEM: L-ascorbate biosynthesis III
Organism: Streptomyces coelicolor A3(2)
1 reaction and 1 gene.
The model file names no subsystems; reactions are grouped by the subsystem or pathway that their identifiers have in BiGG, VMH, KEGG or MetaCyc, so a group may be only a fragment of its pathway.

1. L-sorbosone dehydrogenase (SORBDH)
   Hydrogen-acceptor + L-sorbosone1,4-lactone => L-ascorbate + Hydrogen-donor + H+  (cytoplasm)
   Genes: G_SCO5508